A pathway curated in 13 organisms.

Members:
- D-apionate oxidoisomerase (EC 1.1.1.421), 4 proteins: D-apionate + NAD(+) = 3-oxoisoapionate + NADH + H(+)
- D-erythrulose-4-phosphate isomerase (EC 5.3.1.34), 2 proteins: D-erythrulose 4-phosphate = D-erythrose 4-phosphate
- L-erythrulose-1-phosphate isomerase (EC 5.3.1.33), 2 proteins: L-erythrulose 1-phosphate = D-erythrulose 4-phosphate
- D-apiose dehydrogenase (EC 1.1.1.420), 2 proteins: D-apiofuranose + NAD(+) = D-apionolactone + NADH + H(+)
- 3-oxo-isoapionate-4-phosphate decarboxylase (EC 4.1.1.121), 2 proteins: 3-oxoisoapionate 4-phosphate + H(+) = L-erythrulose 1-phosphate + CO2
- Apulose-4-phosphate transketolase subunit A (EC 2.2.1.13), 2 proteins: apulose 4-phosphate + D-glyceraldehyde 3-phosphate = D-xylulose 5-phosphate + dihydroxyacetone phosphate
- Apulose-4-phosphate transketolase subunit B (EC 2.2.1.13), 2 proteins: apulose 4-phosphate + D-glyceraldehyde 3-phosphate = D-xylulose 5-phosphate + dihydroxyacetone phosphate
- Apulose kinase (EC 2.7.1.233), 1 protein: apulose + ATP = apulose 4-phosphate + ADP + H(+)
- D-apiose isomerase (EC 5.3.1.36), 1 protein: aldehydo-D-apiose = apulose
- L-erythrulose kinase (EC 2.7.1.209), 1 protein: L-erythrulose + ATP = L-erythrulose 1-phosphate + ADP + H(+)
- 3-oxo-isoapionate decarboxylase (EC 4.1.1.120), 1 protein: 3-oxoisoapionate + H(+) = L-erythrulose + CO2
- D-apionate lactonase (EC 3.1.1.115), 1 protein: D-apionolactone + H2O = D-apionate + H(+)
- Hydroxypyruvate reductase (EC 1.1.1.81), 1 protein: (R)-glycerate + NAD(+) = 3-hydroxypyruvate + NADH + H(+)
- 3-oxo-isoapionate kinase (EC 2.7.1.231), 1 protein: 3-oxoisoapionate + ATP = 3-oxoisoapionate 4-phosphate + ADP + H(+)
- L-arabinonate dehydratase (EC 4.2.1.25, 4.2.1.67, 4.2.1.6), 1 protein: L-arabinonate = 2-dehydro-3-deoxy-L-arabinonate + H2O; D-galactonate = 2-dehydro-3-deoxy-D-galactonate + H2O; D-fuconate = 2-dehydro-3-deoxy-D-fuconate + H2O
- D-altritol 5-dehydrogenase (EC 1.1.1.407), 1 protein: D-altritol + NAD(+) = keto-D-tagatose + NADH + H(+)
- Galactitol 2-dehydrogenase (EC 1.1.1.16, 1.1.1.-), 1 protein: galactitol + NAD(+) = keto-D-tagatose + NADH + H(+); keto-D-fructose + NADH + H(+) = D-sorbitol + NAD(+)
- Tagatose kinase (EC 2.7.1.101), 1 protein: keto-D-tagatose + ATP = keto-D-tagatose 6-phosphate + ADP + H(+)
- D-tagatose 6-phosphate 4-epimerase (EC 5.1.3.40), 1 protein: keto-D-tagatose 6-phosphate = keto-D-fructose 6-phosphate
- 3-oxo-isoapionate-4-phosphate transcarboxylase/hydrolase (EC 3.7.1.28), 1 protein: 3-oxoisoapionate 4-phosphate + H2O = (2R)-3-phosphoglycerate + glycolate + H(+)
- D-mannonate oxidoreductase (EC 1.1.1.57), 1 protein: D-mannonate + NAD(+) = keto-D-fructuronate + NADH + H(+)

Pathway: Carbohydrate metabolism.
